Reaction: octanoyl-CoA + 4 NADH + 4 acetyl-CoA + 4 FADH2 + 12 H(+) = hexadecanoyl-CoA + 4 FAD + 4 CoA + 4 NAD(+) + 4 H2O
Mass and charge balanced.

The same reaction in each source database:
- BiGG: 4 Acetyl-CoA + 4 Flavin adenine dinucleotide reduced + 4 H+ + 4 Nicotinamide adenine dinucleotide - reduced + Octanoyl-CoA (n-C8:0CoA) = 4 Coenzyme A + 4 Flavin adenine dinucleotide oxidized + 4 H2O H2O + 4 Nicotinamide adenine dinucleotide + Palmitoyl-CoA (n-C16:0CoA)
- VMH: 4 Water + 4 Nicotinamide adenine dinucleotide + 4 Coenzyme A + 4 Flavin adenine dinucleotide oxidized + Palmitoyl-CoA (n-C16:0CoA) => 4 h + 4 Nicotinamide adenine dinucleotide - reduced + 4 Acetyl-CoA + 4 Flavin adenine dinucleotide reduced + Octanoyl-CoA (n-C8:0CoA)

Names: Beta oxidation of long chain fatty acid

Source identifiers: BiGG FAOXC16080m, VMH FAOXC16080m
MetaNetX MNXR99297
